Organism: Rattus norvegicus

Receptors in cell-cell communication lists:
- Egfr: listed by ConnectomeDB2025; inferred from the human pair; PMID 23929714
- Fgfr1 (Fibroblast growth factor receptor 1): listed by ConnectomeDB2025; inferred from the human pair; PMID 21914781
- Fgfr2: listed by ConnectomeDB2025; inferred from the human pair; PMID 23142580
- Fgfr3: listed by ConnectomeDB2025; inferred from the human pair; PMID 23142580
- Igf2r: listed by ConnectomeDB2025; inferred from the human pair; PMID 22511630
- Itga5: listed by ConnectomeDB2025; PMID 18167060
- Itgam: listed by ConnectomeDB2025; inferred from the human pair; PMID 12036876, 12736251
- Itgb1 (Integrin beta-1): listed by ConnectomeDB2025; inferred from the human pair; PMID 21771732
- Itgb2: listed by ConnectomeDB2025; inferred from the human pair; PMID 12036876, 12736251
- Lrp1 (Prolow-density lipoprotein receptor-related protein 1): listed by ConnectomeDB2025; inferred from the human pair; PMID 14585398
- Lrp6: listed by ConnectomeDB2025; inferred from the human pair; PMID 15105373
- Ntrk1 (High affinity nerve growth factor receptor): listed by ConnectomeDB2025; inferred from the human pair; PMID 15601748
- Tgfbr1 (TGF-beta receptor type-1): listed by ConnectomeDB2025; inferred from the human pair; PMID 39095854

Ligand: Ccn2
Protein name: CCN family member 2